Type: protein
Organism: Homo sapiens

Curated causal relations that act on it:
- FOXP2 (Forkhead box protein P2) increases the expression of [this protein] by transcriptional regulation.
  Evidence (PMID 25232744; Homo sapiens, brain): By interacting with CASK, TBR1 regulates several ASD candidate genes, such as GRIN2B, [this protein] and RELN—all of which are recurrently mutated in ASD. In areas of the brain with overlapping expression patterns, such as in glutamatergic layer 6 neurons, the TBR1–FOXP2 interaction may result in co-ordinated regulation of common downstream targets.
- TBR1 (T-box brain protein 1) increases the expression of [this protein] by transcriptional regulation.
  Evidence (PMID 20615956; Mus musculus, brain): Tbr1 implements frontal identity in part by direct promoter binding and activation of [this protein], a frontal cortex gene implicated in autism.

Regulated entity: AUTS2
Identifier: Q8WXX7
Protein name: Autism susceptibility gene 2 protein